Thiamethoxam
Grapholita molesta, Comparative Toxicogenomics Database, MeSH D000077922

Thiamethoxam results in decreased activity of protein:
- GSTD1 (PMID 30387866)
